MNXR100332: Glycolate dehydrogenase (NADP)

Reaction: H(+) (MNXM1) + glyoxylate (MNXM69) + NADPH (MNXM738702) = glycolate (MNXM222) + NADP(+) (MNXM5)
Mass and charge balanced.
Compounds:
- H(+) (MNXM1; mnx:PROTON), H, charge 1, SMILES [H+]
- glyoxylate (MNXM69; chebi:36655), C2HO3, charge -1, SMILES O=CC(=O)[O-]
- NADPH (MNXM738702; chebi:57783), C21H26N7O17P3, charge -4, SMILES NC(=O)C1=CN([C@@H]2O[C@H](COP(=O)([O-])OP(=O)([O-])OC[C@H]3O[C@@H](N4C=NC5=C4N=CN=C5N)[C@H](OP(=O)([O-])[O-])[C@@H]3O)[C@@H](O)[C@H]2O)C=CC1
- glycolate (MNXM222; chebi:29805), C2H3O3, charge -1, SMILES O=C([O-])CO
- NADP(+) (MNXM5; chebi:58349), C21H25N7O17P3, charge -3, SMILES NC(=O)C1=CC=C[N+]([C@@H]2O[C@H](COP(=O)([O-])OP(=O)([O-])OC[C@H]3O[C@@H](N4C=NC5=C4N=CN=C5N)[C@H](OP(=O)([O-])[O-])[C@@H]3O)[C@@H](O)[C@H]2O)=C1
EC numbers: 1.1.1.21 (aldose reductase); 1.1.1.26 (glyoxylate reductase); 1.1.1.79 (glyoxylate reductase (NADP(+)))

The same reaction in each source database:
- BiGG GLYCLTDy (Glycolate dehydrogenase (NADP)): Glycolate C2H3O3 + Nicotinamide adenine dinucleotide phosphate = Glyoxylate + H+ + Nicotinamide adenine dinucleotide phosphate - reduced
- BiGG GLYCLTDym (Glycolate dehydrogenase (NADP), mitochondrial): Nicotinamide adenine dinucleotide phosphate + Glycolate C2H3O3 = H+ + Nicotinamide adenine dinucleotide phosphate - reduced + Glyoxylate
- KEGG R00465 (glycolate:NADP+ oxidoreductase): Glycolate + NADP+ <=> Glyoxylate + NADPH + H+
- MetaCyc GLYOXYLATE-REDUCTASE-NADP+-RXN: glycolate + NADP+ <= glyoxylate + NADPH + H+
- Rhea 10992: glycolate + NADP(+) = glyoxylate + NADPH + H(+)
- SABIO-RK 159: NADP+ + Glycolate = H+ + NADPH + Glyoxylate
- ModelSEED rxn00324 (glycolate:NADP+ oxidoreductase; Glycolate dehydrogenase (NADP); Glycolate:NADP+ oxidoreductase; Glyoxylate reductase (NADP+); NADPH-glyoxylate reductase; R00465; glyoxylate reductase (NADP); glyoxylate reductase (NADP+)): NADP + Glycolate = NADPH + Glyoxalate + H+
- ModelSEED rxn27915 (Glyoxylate reductase (NADP+); GLYOXYLATE-REDUCTASE-NADP+-RXN.m; Glycolate dehydrogenase (NADP); Glycolate:NADP+ oxidoreductase; NADPH-glyoxylate reductase; glycolate:NADP+ oxidoreductase; glyoxylate reductase (NADP); glyoxylate reductase (NADP+)): NADP + Glycolate = NADPH + Glyoxalate + H+
- ModelSEED rxn32871 (Glyoxylate reductase (NADP+); Glycolate dehydrogenase (NADP); Glycolate:NADP+ oxidoreductase; NADPH-glyoxylate reductase; glycolate:NADP+ oxidoreductase; glyoxylate reductase (NADP); glyoxylate reductase (NADP+); rxn359_p): NADP + Glycolate = NADPH + Glyoxalate + H+
- VMH GLYCLTDy: h + Nicotinamide adenine dinucleotide phosphate - reduced + glyoxylate => Nicotinamide adenine dinucleotide phosphate + glycolate
- VMH GLYCLTDym: h + Nicotinamide adenine dinucleotide phosphate - reduced + glyoxylate => Nicotinamide adenine dinucleotide phosphate + glycolate
